linoleoyl-CoA,hydrogen-donor:oxygen oxidoreductase
KEGG reaction R07063

## Equation
Linoleate + 2 Reduced ferredoxin + Oxygen + 2 H+ <=> (6Z,9Z,12Z)-Octadecatrienoic acid + 2 Oxidized ferredoxin + 2 H2O

## Compounds
* H2O (C00001, H2O)
* Oxygen (C00007, O2)
* Acceptor (C00028)
* Reduced acceptor (C00030)
* Linoleate (C01595, C18H32O2)
* (6Z,9Z,12Z)-Octadecatrienoic acid (C06426, C18H30O2)

## Substrate-product pairs
* Linoleate / (6Z,9Z,12Z)-Octadecatrienoic acid (RC00917)

## Pathways
* Linoleic acid metabolism (map00591)
* Metabolic pathways (map01100)

## Enzymes
* sn-1 linoleoyl-lipid 6-desaturase (EC 1.14.19.46)

## Orthologs
* sn-1 linoleoyl-lipid 6-desaturase (desD, K00508)
